Cytoscape network analysis of rice bran amino acid metabolic pathways
Rice Bran Metabolome Contains Amino Acids, Vitamins & Cofactors, and Phytochemicals with Medicinal and Nutritional Properties. Iman Zarei, et al. Rice (N Y). 2017;10:24. PMC5453916, F1

Cytoscape network analysis of rice bran amino acid metabolic pathways. Pathway specific network visualization is shown for Calrose rice bran. Each metabolite is represented as a node (circle), extending from a central sub-metabolic pathway node. The central hexagon represents the super metabolic pathway. Node size corresponds to the Z-score using the relative abundance mean value for all three varieties
